Relations of Homo sapiens CDKN2B in HumanCyc, through Pathway Commons
Pathway Commons derived these pairs by rule from the database's reactions. Any PMIDs belong to those reactions, and may not test the pair.

CDKN2B catalyses a step that follows the step catalysed by OGA [PMID 11788610].